dehypoxanthine futalosine:S-adenosyl-L-methionine oxidoreductase (cyclizing)
KEGG reaction R08588

Equation:
Dehypoxanthine futalosine + S-Adenosyl-L-methionine <=> Cyclic dehypoxanthine futalosine + 5'-Deoxyadenosine + L-Methionine

Compounds:
S-Adenosyl-L-methionine (C00019, C15H22N6O5S)
L-Methionine (C00073, C5H11NO2S)
5'-Deoxyadenosine (C05198, C10H13N5O3)
Dehypoxanthine futalosine (C17010, C14H16O7)
Cyclic dehypoxanthine futalosine (C17017, C14H14O7)

Substrate-product pairs:
Dehypoxanthine futalosine / Cyclic dehypoxanthine futalosine (RC02329)

Pathways:
Ubiquinone and other terpenoid-quinone biosynthesis (map00130)
Metabolic pathways (map01100)
Biosynthesis of secondary metabolites (map01110)
Biosynthesis of cofactors (map01240)

Modules:
Menaquinone biosynthesis, futalosine pathway (M00930)
Menaquinone biosynthesis, modified futalosine pathway (M00931)

Enzymes:
1.21.99.3 thyroxine 5-deiodinase (EC 1.21.98.1)

Orthologs:
cyclic dehypoxanthinyl futalosine synthase (mqnC, K11784)
